Ligand: MK 6892
Type: synthetic organic

Targets:
HCA2 receptor [HCAR2] (agonist, full agonist; pKi 8.4; human; PMID 20184326)
HCA2 receptor [HCAR2] (agonist, full agonist, selective; pEC50 7.8; human; PMID 20184326)